DNA damage tolerance (GO:0006301)
GO-CAM causal activity model. Organism: Schizosaccharomyces pombe.

Activities in causal order:
1. metalloendopeptidase activity, enabled by wss1 [GO_REF:0000024]
   occurs in: nucleus [PMID 16823372]
   part of: translesion synthesis [GO_REF:0000024]
   is constitutively upstream of step 13 (zeta DNA polymerase complex DNA-directed DNA polymerase activity) [GO_REF:0000024]

2. ubiquitin conjugating enzyme activity, enabled by mms2 [PMID 16641370, PMID 35011726]
   occurs in: nucleus [PMID 16823372]
   part of: DNA damage tolerance [PMID 12531016, PMID 16641370]
   directly positively regulates (+) step 7 (rad8 ubiquitin protein ligase activity) [PMID 16641370, PMID 35011726]

3. ubiquitin conjugating enzyme activity, enabled by ubc13 [PMID 16641370, PMID 35011726]
   occurs in: nucleus [GO_REF:0000024, PMID 16823372]
   part of: DNA damage tolerance [GO_REF:0000033, PMID 12531016]
   directly positively regulates (+) step 7 (rad8 ubiquitin protein ligase activity) [PMID 16641370, PMID 35011726]

4. ubiquitin activating enzyme activity, enabled by uba1 [PMID 25918164, PMID 28552615, PMID 31235585]
   occurs in: nucleus [PMID 16823372, PMID 9168469]
   part of: DNA damage tolerance
   provides input for step 5 (rhp6 ubiquitin conjugating enzyme activity) [PMID 25918164, PMID 28552615, PMID 31235585]

5. ubiquitin conjugating enzyme activity, enabled by rhp6 [PMID 16096059, PMID 23209828]
   part of: DNA damage tolerance [PMID 21976700]
   provides input for step 6 (rhp18 ubiquitin protein ligase activity) [PMID 16096059, PMID 23209828]

6. ubiquitin protein ligase activity, enabled by rhp18 [GO_REF:0000024]
   part of: DNA damage tolerance [GO_REF:0000033, PMID 11523791]
   directly positively regulates (+) step 8 (pcn1 DNA polymerase processivity factor activity) [GO_REF:0000024]
   is constitutively upstream of step 7 (rad8 ubiquitin protein ligase activity) [GO_REF:0000024]

7. ubiquitin protein ligase activity, enabled by rad8 [GO_REF:0000024, PMID 27151298]
   occurs in: nucleus
   part of: translesion synthesis [GO_REF:0000024]
   is constitutively upstream of step 8 (pcn1 DNA polymerase processivity factor activity) [GO_REF:0000024, PMID 27151298]

8. DNA polymerase processivity factor activity, enabled by pcn1 [GO_REF:0000033, PMID 8663159]
   occurs in: nuclear replication fork [PMID 17304223]
   part of: DNA damage tolerance [PMID 21976700]
   provides input for step 13 (zeta DNA polymerase complex DNA-directed DNA polymerase activity) [GO_REF:0000033, PMID 8663159]; step 12 (eso1 DNA-directed DNA polymerase activity) [GO_REF:0000033, PMID 8663159]; step 11 (kpa1 DNA-directed DNA polymerase activity) [GO_REF:0000033, PMID 8663159]; step 9 (ubp2 K63-linked deubiquitinase activity) [GO_REF:0000033, PMID 8663159]

9. K63-linked deubiquitinase activity, enabled by ubp2 [PMID 27151298]
   input: pcn1 [PMID 27151298]
   occurs in: nucleus
   part of: DNA damage tolerance
   provides input for step 10 (ubp16 deubiquitinase activity) [PMID 27151298]

10. deubiquitinase activity, enabled by ubp16 [PMID 27151298]
   input: pcn1 [PMID 27151298]
   occurs in: nucleolus [PMID 27151298]
   part of: DNA damage tolerance [PMID 27151298]

11. DNA-directed DNA polymerase activity, enabled by kpa1 [GO_REF:0000033]
   occurs in: nucleus [PMID 16823372]
   part of: translesion synthesis [PMID 20404181]

12. DNA-directed DNA polymerase activity, enabled by eso1 [GO_REF:0000033]
   occurs in: nuclear replication fork [GO_REF:0000111]
   part of: translesion synthesis [PMID 20404181]

13. DNA-directed DNA polymerase activity, enabled by zeta DNA polymerase complex (made of rev1, rev3, rev7) [GO_REF:0000111]
   part of: error-prone translesion synthesis [GO_REF:0000111]

Gene products: eso1, kpa1, mms2, pcn1, rad8, rev1, rev3, rev7, rhp18, rhp6, uba1, ubc13, ubp16, ubp2, wss1